Adgrl2 (MGI:MGI:2139714)
GO-CAM causal activity model. Organism: Mus musculus.

Annotated activities:
- Adgrl2 acts causally upstream of or within response to bacterium [expression pattern: PMID 23012479]